Polypeptide chain elongation in Eremothecium gossypii (strain ATCC 10895 / CBS 109.51 / FGSC 9923 / NRRL Y-1056) (Yeast) (Ashbya gossypii)

Class: Protein biosynthesis

Member: Elongation factor G, mitochondrial, gene MEF1 (ABR227C), UniProt Q75CZ5
  Location: Mitochondrion
  Function: Mitochondrial GTPase that catalyzes the GTP-dependent ribosomal translocation step during translation elongation. During this step, the ribosome changes from the pre-translocational (PRE) to the post-translocational (POST) state as the newly formed A-site-bound peptidyl-tRNA and P-site-bound deacylated tRNA move to the P and E sites, respectively. Catalyzes the coordinated movement of the two tRNA molecules, the mRNA and conformational changes in the ribosome.
  Evidence for the pathway: by sequence model
Member: Elongation factor 3, gene TEF3 (AAL028W), UniProt Q75EV6, EC 3.6.4.-
  ATP + H2O = ADP + phosphate + H(+) [RHEA:13065]
  Location: Cytoplasm
  Evidence for the pathway: curator inference
